# Corticosteroid 11-beta-dehydrogenase isozyme 1 (HSD11B1, UniProt P28845)

Organism: Homo sapiens
EC: 1.1.1.146
Copies in the complex: 2

## Function
Catalyzes reversibly the conversion of cortisol to the inactive metabolite cortisone. Catalyzes reversibly the conversion of 7-ketocholesterol to 7-beta-hydroxycholesterol. In intact cells, the reaction runs only in one direction, from 7-ketocholesterol to 7-beta-hydroxycholesterol (By similarity).

## Reactions catalysed
Corticosterone + NADP => 11-Dehydrocorticosterone + NADPH
Tetrahydrocorticosterone + NADP => 3a,21-Dihydroxy-5b-pregnane-11,20-dione + NADPH + Hydrogen Ion
Cortisol + NADP => Cortisone + NADPH + Hydrogen Ion
11b-Hydroxyandrost-4-ene-3,17-dione + NADP => NADPH + Hydrogen Ion + Adrenosterone

## Reactions it takes part in
Corticosteroid 11-beta-dehydrogenase isozyme 1 => Adiponectin (ADIPOQ) + Corticosteroid 11-beta-dehydrogenase isozyme 1
PPARG+RXR => Corticosteroid 11-beta-dehydrogenase isozyme 1